C1b-C2b:*-*:C2c+C5a-C2c+C2c; C2a-C2b:*-C5a:C2c-C2c; C5a-C2c:*-*:C1b+C6a+O5a-C2b+C6a+O1a
KEGG reaction class RC02478 (atom-type changes at the reaction centre, the different atoms and the matched atoms)

[Substrate-product pairs]
4-Methylene-2-oxoglutarate / 4-[2-(5-Carboxy-2-hydroxy-3-methoxyphenyl)-2-oxoethylidene]-2-hydroxy-2-pentenedioate

[Reactions]
4-[2-(5-Carboxy-2-hydroxy-3-methoxyphenyl)-2-oxoethylidene]-2-hydroxy-2-pentenedioate + H2O <=> 5-Carboxyvanillic acid + 4-Methylene-2-oxoglutarate (R09277)

[Orthologs]
OH-DDVA meta-cleavage compound hydrolase (K15062)
